Organism: Ralstonia pickettii (strain 12J)

Member: Beta-ketoacyl-[acyl-carrier-protein] synthase III, gene fabH (Rpic_0915), UniProt B2U968, EC 2.3.1.180
  malonyl-[ACP] + acetyl-CoA + H(+) = 3-oxobutanoyl-[ACP] + CO2 + CoA [RHEA:12080]
  Location: Cytoplasm
  Function: Catalyzes the condensation reaction of fatty acid synthesis by the addition to an acyl acceptor of two carbons from malonyl-ACP. Catalyzes the first condensation reaction which initiates fatty acid synthesis and may therefore play a role in governing the total rate of fatty acid production. Possesses both acetoacetyl-ACP synthase and acetyl transacylase activities. Its substrate specificity determines the biosynthesis of branched-chain and/or straight-chain of fatty acids.
  Evidence for the pathway: by sequence model

Pathway: fatty acid biosynthesis (lipid metabolism) in Ralstonia pickettii (strain 12J).
